# SCO4836 regulon

Organism: Streptomyces griseus subsp. griseus NBRC 13350
Source: RegPrecise 3
Regulator type: Transcription factor
Size: 3 genes in 3 operons
Method: comparative genomics reconstruction; positions are relative to the first gene's start codon

Regulated operons:
- pcaC2. Site: AAAGTGGCCCAG-(12)-CCAATGGACCAT at -70 (score 8.3). Genes: pcaC2 (SGR_2707): 4-carboxymuconolactone decarboxylase domain/alkylhydroperoxidase AhpD family core domain protein.
- PF00892. Site: GCATTGGTCCCC-(12)-GAAGTGGACCTT at -70 (score 8.3). Genes: PF00892 (SGR_6262): Permeases of the drug/metabolite transporter (DMT) superfamily.
- pcaC. Site: GAATTGACCCAT-(12)-GAAATGCACCCC at -70 (score 8.6). Genes: pcaC (SGR_5307): 4-carboxymuconolactone decarboxylase domain/alkylhydroperoxidase AhpD family core domain protein.

Biological process: Metabolite transport
Regulator family: GntR/MocR
Regulator locus tag: SGR_2706, SGR_5306, SGR_6261
Regulog: SCO4836 - Streptomycetaceae
